A human gene variant entry

[Variations]
mutations; OmimVar: 134830

[Networks]
Coagulation cascade (nt06514)
IgSF CAM signaling (nt06546)
Integrin signaling (nt06548)

[Diseases]
Congenital fibrinogen deficiency (H00222)

The variant described above: FGB mutation
KEGG variant 2244v1, Homo sapiens
Type: Loss of function
Gene: FGB  fibrinogen beta chain isoform 1 preproprotein

[References]
Zhang Y et al. The genetics of venous thromboembolism: a systematic review of thrombophilia families. J Thromb Thrombolysis 51:359-369 (2021) PMID:32623564
Neerman-Arbez M. Molecular basis of fibrinogen deficiency. Pathophysiol Haemost Thromb 35:187-98 (2006) PMID:16855369
